# Lipoic Acid Metabolism

Organism: Pseudomonas aeruginosa PAO1
Source: PAMDB

## Proteins
Octanoyltransferase (lipB, PA3997)

## Metabolites
(R)-lipoic acid; 5'-Deoxyadenosine; Pyrophosphate; Adenosine monophosphate; Caprylic acid; Hydrogen Ion; Adenosine triphosphate; L-Methionine; S-Adenosylmethionine